Pathway figure: Targeting YAP for PDAC therapy
Paper: YAP in pancreatic cancer: oncogenic role and therapeutic strategy. Wenhao Mao, et al. Theranostics. 2021;11(4):1753-1762. PMC7778590, Figure 5
Text mining of the figure suggests these Homo sapiens genes: SAV1, MST1, LATS1, LATS2, RHO

Caption: Targeting YAP for PDAC therapy. There are several strategies for targeting YAP in PDAC. Statin-mediated inhibition of HMG-CoA reductase in the mevalonate pathway reduces the geranylgeranylation and membrane localization of Rho GTPases, restricting YAP nuclear accumulation and thus its activity. Verteporfin and VGLL4-mimicking peptides disrupt the interaction between YAP and TEAD, inhibiting YAP-induced transcription. Metformin activates AMPK, which inhibits YAP both directly and by activating LATS kinases. BET inhibitors oppose the transcription of YAP-regulated genes. Neratinib increases the phosphorylation of LATS1 and YAP, causing YAP cytosolic accumulation and degradation.
